3,5-Dinitro-L-tyrosine
KEGG compound C03225

## Properties
- Formula: C9H9N3O7
- Exact mass: 271.0441
- Mol weight: 271.1837

## Cross-references
- CAS: 17360-11-1
- PubChem: 6097
- ChEBI: 28275
- NIKKAJI: J208.325F
